CSF2R (colony stimulating factor 2 receptor (granulocyte-macrophage))
Signalling relations curated in SPIKE. Organism: Homo sapiens.

Complex with members: CSF2RA, CSF2RB
Upstream: CSF2 activates (+) CSF2R by physical interaction, acting on CSF2RA [Kaushansky 1989, PMID 2645577] [Niu 1999, PMID 10572088]